Caption: Transfection with GAB increases the sensitivity of GBM cell lines T98G, U87MG, and LN229 to H2O2-induced oxidative stress. Upon H2O2 treatment, the GAB-transfected cells of all three cell lines present decreased levels of phosphorylated PI3K and PDK1 compared to the pcDNA-transfected counterparts. Hypothetically, changes in the activity of the PI3K signaling cascade may ensue modulation of RTKs by GAB, but experimental evidence to support this notion is absent. GAB-transfected T98G and U87MG cells display decreased AKT phosphorylation on both Thr308 and Ser473, reduced NF-κB phosphorylation, and increased activity of caspase 3 and 7, suggesting that caspase dependent apoptosis contributes to their death. By contrast, in the LN229 cell line, the lack of changes in the phosphorylation level of NF-κB and in caspase 3 and 7 activities indicates that the mechanism underlying GAB-mediated death is other than caspase dependent apoptosis. Note that in contrast to GAB-transfected T98G and U87MG cells, GAB-transfected LN229 cells present increased AKT phosphorylation on Ser473: The implications (if any) of this difference for the nature of cell death are not known.
Paper: Transfection with GLS2 Glutaminase (GAB) Sensitizes Human Glioblastoma Cell Lines to Oxidative Stress by a Common Mechanism Involving Suppression of the PI3K/AKT Pathway. Ewelina Majewska, et al. Cancers (Basel). 2019 Jan;11(1):115. PMC6356507, F8
Pathway figure: Transfection with GAB increases the sensitivity of GBM cell lines T98G, U87MG, and LN229 to H2O2-induced oxidative stress
